Molecular biology of autoinflammatory diseases
Molecular biology of autoinflammatory diseases. Junya Masumoto, et al. Inflamm Regen. 2021;41:33. PMC8507398, F10

NF-κB activation pathway in patients with Blau syndrome (BS)/early-onset sarcoidosis (EOS). NOD2 recognizes muramyl dipeptide (MDP), a minimum component of peptidoglycan, leading to activation of NF-κB. Gain-of-function mutations in NOD2 (e.g., R334W) increase signaling via NOD2-RIPK2-associated activation of NF-κB

Candidate Homo sapiens genes, from OCR of the figure and alias matching: RIPK2, CYLD, NOD2, TAB2, TAB1, TRAF6, TIRAP, MYD88, IRAK4, IRAK1, OTULIN, SHARPIN, TRADD, TRAF2, TRAF5, RIPK1
